# CIRBP (cold inducible RNA binding protein)

Organism: Homo sapiens
Source: PhosphoSitePlus regulatory sites

Modified sites with a known effect (2):
- T43 phosphorylation: VVVKDREtQRSRGFG | domain RRM_1 | function: intracellular localization | note: may be cause of its exclusion from the DNA-damaged regions | PMID 29432179
- S146 phosphorylation: RDYYSSRsQSGGYSD | function: intracellular localization | note: may be cause of its exclusion from the DNA-damaged regions | PMID 29432179

Protein type: RNA-binding; Spliceosome; Translation
UniProt: Q14011
